2-O-(3'-hydroxy)geranyl-3-O-geranyl-sn-glyceroserine (cpd15813) in ModelSEED biochemistry

formula C46H79NO9P, charge -1, mass 820.0

Synonyms: 2-O-(3’-hydroxy)geranyl-3-O-geranyl-sn-glyceroserine

BiGG 3hdgggps

Formed in:
- L-Serine + CDP-2-O-(3'-hydroxy)geranyl-3-O-geranyl-sn-glycerol <=> CMP + H+ + 2-O-(3'-hydroxy)geranyl-3-O-geranyl-sn-glyceroserine (rxn10459)
Consumed in:
- 7 NADPH + 7 H+ + 2-O-(3'-hydroxy)geranyl-3-O-geranyl-sn-glyceroserine <=> 7 NADP + 2-O-(3'-hydroxy)phytanyl-3-O-phytanyl-sn-glycero-l-phosphoserine (rxn10556)